L-histidine biosynthesis in Legionella pneumophila

Class: Amino-acid biosynthesis

Sub-pathway: L-histidine from 5-phospho-alpha-D-ribose 1-diphosphate
Step 5 of 9: Imidazole glycerol phosphate synthase subunit HisF, gene hisF, UniProt Q9RDX2, EC 4.3.2.10
  5-[(5-phospho-1-deoxy-D-ribulos-1-ylimino)methylamino]-1-(5-phospho-beta-D-ribosyl)imidazole-4-carboxamide + L-glutamine = D-erythro-1-(imidazol-4-yl)glycerol 3-phosphate + 5-amino-1-(5-phospho-beta-D-ribosyl)imidazole-4-carboxamide + L-glutamate + H(+) [RHEA:24793]
  Location: Cytoplasm
Step 5 of 9: Imidazole glycerol phosphate synthase subunit HisH, gene hisH, UniProt Q9RDX3, EC 4.3.2.10, 3.5.1.2
  5-[(5-phospho-1-deoxy-D-ribulos-1-ylimino)methylamino]-1-(5-phospho-beta-D-ribosyl)imidazole-4-carboxamide + L-glutamine = D-erythro-1-(imidazol-4-yl)glycerol 3-phosphate + 5-amino-1-(5-phospho-beta-D-ribosyl)imidazole-4-carboxamide + L-glutamate + H(+) [RHEA:24793]
  L-glutamine + H2O = L-glutamate + NH4(+) [RHEA:15889]
  Location: Cytoplasm
